One subsystem of OptFlux repository model iCM925, a genome-scale metabolic model of an organism that the file does not name: 1 reaction and 3 genes.

- h2o + 2 nad + udpg <=> 3 h + 2 nadh + udpglcur in the cytoplasm. UDPglucose 6-dehydrogenase (EC 1.1.1.22), encoded by Cbei_4880 or Cbei_4738 or Cbei_4708.

Genes: Cbei_4880, Cbei_4738, Cbei_4708

Subsystem: Ascorbate and aldarate metabolism /// Pentose and glucuronate interconversions /// Starch and sucrose metabolism